Egfr: innate immunity interactions
Curated in InnateDB. Organism: Mus musculus.

Egfr interacts with Grb2 (physical association). coimmunoprecipitation, renal proximal tubule, PMID 18174162; affinity chromatography technology, PMID 17372273; affinity chromatography technology, PMID 9363897; affinity chromatography technology, PMID 23027125
Egfr interacts with Shc1 (physical association). coimmunoprecipitation, renal proximal tubule, PMID 18174162; affinity chromatography technology, PMID 7538132
Egfr interacts with Sos1 (physical association). coimmunoprecipitation, renal proximal tubule, PMID 18174162; affinity chromatography technology, PMID 23027125